Monolignol biosynthetic pathway in Populus
Transcriptional and Post-transcriptional Regulation of Lignin Biosynthesis Pathway Genes in Populus. Jin Zhang, et al. Front Plant Sci. 2020;11:652. PMC7262965, F1

The monolignol biosynthetic pathway in Populus. PAL, L-phenylalanine ammonia-lyase; PTAL, bifunctional L-phenylalanine/L-tyrosine ammonia-lyase; C4H, cinnamate 4-hydroxylase; C3H, p-coumarate 3-hydroxylase; COMT, caffeate/5-hydroxyferulate 3-O-methyltransferase; F5H, ferulate 5-hydroxylase/coniferaldehyde 5-hydroxylase; 4CL, 4-hydroxycinnamate:CoA ligase; HCT, p-hydroxycinnamoyl CoA:shikimate/quinate hydroxycinnamoyltransferase; C3′H, p-coumaroyl shikimate/quinate 3′-hydroxylase; CSE, caffeoyl shikimate esterase; CCoAOMT, caffeoyl CoA 3-O-methyltransferase; CCR, cinnamoyl CoA reductase; CAD, cinnamyl alcohol dehydrogenase.
